Pathway figure: FGF10 and Lipofibroblasts in Lung Homeostasis and Disease: Insights Gained From the Adipocytes
Paper: FGF10 and Lipofibroblasts in Lung Homeostasis and Disease: Insights Gained From the Adipocytes. Yu-Qing Lv, et al. Front Cell Dev Biol. 2021;9:645400. PMC8189177, F2
Automatic matches of the figure's words to Homo sapiens gene names (unchecked): FGF10, LIF, SFTPC
Automatic matches of the figure's words to Mus musculus gene names (unchecked): Fgf10, Lif, Sftpc

Caption: The role of FGF10-FGFR2B signaling in lipofibroblast (LIF)-AT2 mediated alveolar repair and fibrosis development/resolution. (A). During embryonic lung development, a subset of FGF10-expressing cells in the lung mesenchyme gives rise to LIFs, which are considered to be essential components of AT2 stem cell niches. AT2 cells and neighboring LIFs interact reciprocally via paracrine signaling pathways, such as the PPAR-γ pathway, in coordinating normal development, homeostasis, and regeneration/repair of the distal lung. Apart from other reserve stem cell populations for the alveolar epithelium, AT2 cells are important progenitors during repair after lung injury and during normal lung homeostasis. (B) The origins of activated myofibroblasts (MYF) in fibrotic lungs remain speculative; however, FGF10-expressing LIFs have been implicated as a novel source of the activated myofibroblasts. Following bleomycin-induced injury, lipofibroblasts are thought to transdifferentiate into activated myofibroblasts, from which a subpopulation reverts to a quiescent phenotype characteristic of the pre-existing LIFs during fibrosis resolution.
